Text mining of the figure suggests these Homo sapiens genes: HMGB1, TIRAP, MYD88, IRAK4

Caption: HMGB1-RAGE binding and downstream activation. The signaling pathway of RAGE involves the key adaptor proteins, MyD88 and TIRAP, which it shares in common with TLR4 signaling. All-thiol HMGB1 also serves to signal an increase in chemotactic activity. To see this illustration in color, the reader is referred to the web version of this article at www.liebertpub.com/ars
Paper: The HMGB1-RAGE Inflammatory Pathway: Implications for Brain Injury-Induced Pulmonary Dysfunction. Daniel J. Weber, et al. Antioxid Redox Signal. 2015 Dec 10;23(17):1316-1328. PMC4685484, F6
Pathway figure: HMGB1-RAGE Inflammatory Pathway: Implications for Brain Injury-Induced Pulmonary Dysfunction
